Caption: Signaling pathway involved in the regulation of the muscle mass. In healthy conditions, the balance between catabolic and anabolic signaling pathways allows the maintenance of muscle mass. In atrophic conditions, the rise in intracellular TH levels shifts this balance towards increased protein catabolism through the activation of canonical atrophic signaling pathways. (IGF1: insulin-like growth factor-1, PI3K: phosphatidylInositol 3-Kinase, AKT: protein kinase B, mTOR: mammalian target of rapamycin, mTORC1: mTOR Complex 1, LC3: microtubule-associated protein 1A/1B-light chain 3, P62: sequestosome 1, FoxO: forkhead transcription factors of the O class).
Paper: Thyroid Hormone Action in Muscle Atrophy. Maria Angela De Stefano, et al. Metabolites. 2021 Nov;11(11):730. PMC8625289, F2
Pathway figure: Thyroid Hormone Action in Muscle Atrophy
